NLGN4Y
Organism: Homo sapiens
Identifier: Q8NFZ3
Protein name: Neuroligin-4, Y-linked

Regulation collected from pathway and interaction resources:
- Signalling regulators without a cited paper, each activates NLGN4Y: NRXN3 [CellPhoneDB, KEGG]
- AR (Androgen receptor) regulates transcription of NLGN4Y [HTRIdb; PMID 20610535]

Intercellular roles and location: adhesion, cell adhesion, cell surface, cell surface ligand, extracellular, plasma membrane, plasma membrane transmembrane, transmembrane